Possible Homo sapiens genes, matched automatically to the figure's text: MIF, CD74, CD44

Caption: A: in response to diverse biological stressors, macrophage migration inhibitory factor (MIF) is secreted from preformed intracytoplasmic pools. Subsequently there is an increase in MIF gene transcription. A CATT microsatellite repeat in the promoter region influences gene transcription. B: MIF can signal through its receptor CD74 and coreceptor CD44 to activate ERK 1/2 AKT and AMPK signaling pathways or via an intracellular JAB1 pathway. High MIF conditions result in the transcription of proinflammatory and angiogenic mediators such as TNF-α and VEGF. MIF is also a key cell cycle regulator and can suppress p53- and p16-mediated apoptosis and/or cellular senescence. High-expressing CATT6–8 alleles correspond to increased MIF gene expression. C: the CATT5 allele is associated with decreased transcription of MIF. Low MIF states result in relatively decreased transcription of proinflammatory and angiogenic mediators and a relatively increased susceptibility to apoptosis and cellular senescence.
Paper: Role of macrophage migration inhibitory factor in age-related lung disease. Maor Sauler, et al. Am J Physiol Lung Cell Mol Physiol. 2015 Jul 1;309(1):L1-L10. PMC4491511, Fig. 1
Pathway figure: In response to diverse biological stressors, macrophage migration inhibitory factor (MIF) is secreted from preformed intracytoplasmic pools
